Organism: Bifidobacterium breve DSM 20213
Source: RegPrecise 3
Regulator type: Transcription factor
Size: 4 genes in 1 operons
Method: comparative genomics reconstruction; positions are relative to the first gene's start codon

Regulated operons:
Operon BL1769-rihC-rihP-rbsK
  Sites: TTGGTAAAAGGTTATATCAT at -67 (score 6.1); TTGATTAAACGTTTTATCAA at -35 (score 6.5)
  BL1769 (BIFBRE_00473): Acyl-CoA N-acyltransferase
  rihC (BIFBRE_00474): Non-specific ribonucleoside hydrolase (EC 3.2.-.-)
  rihP (BIFBRE_00475): Predicted ribonucleoside transporter, DcuC family
  rbsK (BIFBRE_00476): Ribokinase (EC 2.7.1.15)

Regulon: RbsR2 regulon
Biological process: Ribonucleoside utilization
Effector: Ribose
Regulator family: LacI
Regulator locus tag: BIFBRE_00472
Regulog: RbsR2 - Bifidobacteriaceae
